Deacylation: reactions of human microbiome metabolites

Source: MiMeDB, the Microbial Metabolites Database

Reactions (main precursor => main product)
CL(15:0/16:1(9Z)/15:0/16:1(11Z)) => 2-MLCL(15:0/16:1(11Z)/15:0/0:0); enzyme: Cardiolipin-specific deacylase 1, mitochondrial; found in 2 microbes, among them Saccharomyces cerevisiae, Schizosaccharomyces pombe; source RHEA
CL(15:0/16:1(9Z)/15:0/16:1(9Z)) => 2-MLCL(15:0/0:0/15:0/16:1(9Z)); enzyme: Cardiolipin-specific deacylase 1, mitochondrial; found in 2 microbes, among them Saccharomyces cerevisiae, Schizosaccharomyces pombe; source RHEA
CL(15:0/16:1(9Z)/16:1(11Z)/23:1(11Z)) => 2-MLCL(15:0/0:0/16:1(11Z)/23:1(11Z)); enzyme: Cardiolipin-specific deacylase 1, mitochondrial; found in 2 microbes, among them Saccharomyces cerevisiae, Schizosaccharomyces pombe; source RHEA
CL(15:0/16:1(9Z)/16:1(11Z)/23:1(9Z)) => 2-MLCL(15:0/0:0/16:1(11Z)/23:1(9Z)); enzyme: Cardiolipin-specific deacylase 1, mitochondrial; found in 2 microbes, among them Saccharomyces cerevisiae, Schizosaccharomyces pombe; source RHEA
CL(15:0/16:1(9Z)/16:1(11Z)/25:0) => 2-MLCL(15:0/0:0/16:1(11Z)/25:0); enzyme: Cardiolipin-specific deacylase 1, mitochondrial; found in 2 microbes, among them Saccharomyces cerevisiae, Schizosaccharomyces pombe; source RHEA
CL(15:0/16:1(9Z)/16:1(11Z)/25:1(11Z)) => 2-MLCL(15:0/0:0/16:1(11Z)/25:1(11Z)); enzyme: Cardiolipin-specific deacylase 1, mitochondrial; found in 2 microbes, among them Saccharomyces cerevisiae, Schizosaccharomyces pombe; source RHEA
CL(15:0/16:1(9Z)/16:1(11Z)/25:1(9Z)) => 2-MLCL(15:0/0:0/16:1(11Z)/25:1(9Z)); enzyme: Cardiolipin-specific deacylase 1, mitochondrial; found in 2 microbes, among them Saccharomyces cerevisiae, Schizosaccharomyces pombe; source RHEA
CL(15:0/16:1(9Z)/16:1(9Z)/23:1(11Z)) => 2-MLCL(15:0/0:0/16:1(9Z)/23:1(11Z)); enzyme: Cardiolipin-specific deacylase 1, mitochondrial; found in 2 microbes, among them Saccharomyces cerevisiae, Schizosaccharomyces pombe; source RHEA
CL(15:0/16:1(9Z)/16:1(9Z)/23:1(9Z)) => 2-MLCL(15:0/0:0/16:1(9Z)/23:1(9Z)); enzyme: Cardiolipin-specific deacylase 1, mitochondrial; found in 2 microbes, among them Saccharomyces cerevisiae, Schizosaccharomyces pombe; source RHEA
CL(15:0/16:1(9Z)/16:1(9Z)/25:0) => 2-MLCL(15:0/0:0/16:1(9Z)/25:0); enzyme: Cardiolipin-specific deacylase 1, mitochondrial; found in 2 microbes, among them Saccharomyces cerevisiae, Schizosaccharomyces pombe; source RHEA
CL(15:0/16:1(9Z)/16:1(9Z)/25:1(11Z)) => 2-MLCL(15:0/0:0/16:1(9Z)/25:1(11Z)); enzyme: Cardiolipin-specific deacylase 1, mitochondrial; found in 2 microbes, among them Saccharomyces cerevisiae, Schizosaccharomyces pombe; source RHEA
CL(15:0/16:1(9Z)/16:1(9Z)/25:1(9Z)) => 2-MLCL(15:0/0:0/16:1(9Z)/25:1(9Z)); enzyme: Cardiolipin-specific deacylase 1, mitochondrial; found in 2 microbes, among them Saccharomyces cerevisiae, Schizosaccharomyces pombe; source RHEA
CL(15:0/16:1(9Z)/18:0/23:1(11Z)) => 2-MLCL(18:0/23:1(11Z)/15:0/0:0); enzyme: Cardiolipin-specific deacylase 1, mitochondrial; found in 2 microbes, among them Saccharomyces cerevisiae, Schizosaccharomyces pombe; source RHEA
CL(15:0/16:1(9Z)/18:0/23:1(9Z)) => 2-MLCL(18:0/23:1(9Z)/15:0/0:0); enzyme: Cardiolipin-specific deacylase 1, mitochondrial; found in 2 microbes, among them Saccharomyces cerevisiae, Schizosaccharomyces pombe; source RHEA
CL(15:0/20:1(13Z)/15:0/20:1(13Z)) => 2-MLCL(15:0/0:0/15:0/20:1(13Z)); enzyme: Cardiolipin-specific deacylase 1, mitochondrial; found in 2 microbes, among them Saccharomyces cerevisiae, Schizosaccharomyces pombe; source RHEA
CL(15:0cyclo/10:0(3-OH)/15:0cyclo/10:0(3-OH)) => 2-MLCL(15:0cyclo/10:0(3-OH)/15:0cyclo/0:0); enzyme: Cardiolipin-specific deacylase 1, mitochondrial; found in 2 microbes, among them Saccharomyces cerevisiae, Schizosaccharomyces pombe; source RHEA
CL(15:0cyclo/14:0/17:0cycw7c/17:0cycw7c) => 2-MLCL(15:0cyclo/14:0/17:0cycw7c/0:0); enzyme: Cardiolipin-specific deacylase 1, mitochondrial; found in 2 microbes, among them Saccharomyces cerevisiae, Schizosaccharomyces pombe; source RHEA
CL(15:0cyclo/14:0/19:0cycv8c/19:0cycv8c) => 2-MLCL(15:0cyclo/14:0/19:0cycv8c/0:0); enzyme: Cardiolipin-specific deacylase 1, mitochondrial; found in 2 microbes, among them Saccharomyces cerevisiae, Schizosaccharomyces pombe; source RHEA
CL(15:0cyclo/15:0cyclo/14:0/16:0) => 2-MLCL(15:0cyclo/0:0/14:0/16:0); enzyme: Cardiolipin-specific deacylase 1, mitochondrial; found in 2 microbes, among them Saccharomyces cerevisiae, Schizosaccharomyces pombe; source RHEA
CL(15:0cyclo/15:0cyclo/14:0/16:1(9Z)) => 2-MLCL(15:0cyclo/0:0/14:0/16:1(9Z)); enzyme: Cardiolipin-specific deacylase 1, mitochondrial; found in 2 microbes, among them Saccharomyces cerevisiae, Schizosaccharomyces pombe; source RHEA
CL(15:0cyclo/15:0cyclo/14:0/18:1(9Z)) => 2-MLCL(15:0cyclo/0:0/14:0/18:1(9Z)); enzyme: Cardiolipin-specific deacylase 1, mitochondrial; found in 2 microbes, among them Saccharomyces cerevisiae, Schizosaccharomyces pombe; source RHEA
CL(15:0cyclo/15:0cyclo/14:0/19:0cycv8c) => 2-MLCL(15:0cyclo/0:0/14:0/19:0cycv8c); enzyme: Cardiolipin-specific deacylase 1, mitochondrial; found in 2 microbes, among them Saccharomyces cerevisiae, Schizosaccharomyces pombe; source RHEA
CL(15:0cyclo/15:0cyclo/15:0cyclo/15:0cyclo) => 2-MLCL(15:0cyclo/15:0cyclo/15:0cyclo/0:0); enzyme: Cardiolipin-specific deacylase 1, mitochondrial; found in 2 microbes, among them Saccharomyces cerevisiae, Schizosaccharomyces pombe; source RHEA
CL(15:0cyclo/15:0cyclo/15:0cyclo/18:1(9Z)) => 2-MLCL(15:0cyclo/0:0/15:0cyclo/18:1(9Z)); enzyme: Cardiolipin-specific deacylase 1, mitochondrial; found in 2 microbes, among them Saccharomyces cerevisiae, Schizosaccharomyces pombe; source RHEA
CL(15:0cyclo/15:0cyclo/15:0cyclo/19:0cycv8c) => 2-MLCL(15:0cyclo/0:0/15:0cyclo/19:0cycv8c); enzyme: Cardiolipin-specific deacylase 1, mitochondrial; found in 2 microbes, among them Saccharomyces cerevisiae, Schizosaccharomyces pombe; source RHEA
CL(15:0cyclo/15:0cyclo/16:0/14:0) => 2-MLCL(15:0cyclo/0:0/16:0/14:0); enzyme: Cardiolipin-specific deacylase 1, mitochondrial; found in 2 microbes, among them Saccharomyces cerevisiae, Schizosaccharomyces pombe; source RHEA
CL(15:0cyclo/15:0cyclo/16:0/16:1(9Z)) => 2-MLCL(15:0cyclo/0:0/16:0/16:1(9Z)); enzyme: Cardiolipin-specific deacylase 1, mitochondrial; found in 2 microbes, among them Saccharomyces cerevisiae, Schizosaccharomyces pombe; source RHEA
CL(15:0cyclo/15:0cyclo/16:0/17:0cycw7c) => 2-MLCL(15:0cyclo/0:0/16:0/17:0cycw7c); enzyme: Cardiolipin-specific deacylase 1, mitochondrial; found in 2 microbes, among them Saccharomyces cerevisiae, Schizosaccharomyces pombe; source RHEA
CL(15:0cyclo/15:0cyclo/16:0/18:1(9Z)) => 2-MLCL(15:0cyclo/0:0/16:0/18:1(9Z)); enzyme: Cardiolipin-specific deacylase 1, mitochondrial; found in 2 microbes, among them Saccharomyces cerevisiae, Schizosaccharomyces pombe; source RHEA
CL(15:0cyclo/15:0cyclo/16:0/19:0cycv8c) => 2-MLCL(15:0cyclo/0:0/16:0/19:0cycv8c); enzyme: Cardiolipin-specific deacylase 1, mitochondrial; found in 2 microbes, among them Saccharomyces cerevisiae, Schizosaccharomyces pombe; source RHEA
CL(15:0cyclo/15:0cyclo/16:1(9Z)/14:0) => 2-MLCL(15:0cyclo/0:0/16:1(9Z)/14:0); enzyme: Cardiolipin-specific deacylase 1, mitochondrial; found in 2 microbes, among them Saccharomyces cerevisiae, Schizosaccharomyces pombe; source RHEA
CL(15:0cyclo/15:0cyclo/16:1(9Z)/16:0) => 2-MLCL(15:0cyclo/16:0/16:1(9Z)/16:0); enzyme: Cardiolipin-specific deacylase 1, mitochondrial; found in 2 microbes, among them Saccharomyces cerevisiae, Schizosaccharomyces pombe; source RHEA
CL(15:0cyclo/15:0cyclo/16:1(9Z)/16:1(9Z)) => 2-MLCL(15:0cyclo/0:0/16:1(9Z)/16:1(9Z)); enzyme: Cardiolipin-specific deacylase 1, mitochondrial; found in 2 microbes, among them Saccharomyces cerevisiae, Schizosaccharomyces pombe; source RHEA
CL(15:0cyclo/15:0cyclo/16:1(9Z)/17:0cycw7c) => 2-MLCL(15:0cyclo/0:0/16:1(9Z)/17:0cycw7c); enzyme: Cardiolipin-specific deacylase 1, mitochondrial; found in 2 microbes, among them Saccharomyces cerevisiae, Schizosaccharomyces pombe; source RHEA
CL(15:0cyclo/15:0cyclo/16:1(9Z)/18:1(9Z)) => 2-MLCL(15:0cyclo/0:0/16:1(9Z)/18:1(9Z)); enzyme: Cardiolipin-specific deacylase 1, mitochondrial; found in 2 microbes, among them Saccharomyces cerevisiae, Schizosaccharomyces pombe; source RHEA
CL(15:0cyclo/15:0cyclo/16:1(9Z)/19:0cycv8c) => 2-MLCL(15:0cyclo/0:0/16:1(9Z)/19:0cycv8c); enzyme: Cardiolipin-specific deacylase 1, mitochondrial; found in 2 microbes, among them Saccharomyces cerevisiae, Schizosaccharomyces pombe; source RHEA
CL(15:0cyclo/15:0cyclo/17:0cycw7c/16:0) => 2-MLCL(15:0cyclo/0:0/17:0cycw7c/16:0); enzyme: Cardiolipin-specific deacylase 1, mitochondrial; found in 2 microbes, among them Saccharomyces cerevisiae, Schizosaccharomyces pombe; source RHEA
CL(15:0cyclo/15:0cyclo/17:0cycw7c/16:1(9Z)) => 2-MLCL(15:0cyclo/0:0/17:0cycw7c/16:1(9Z)); enzyme: Cardiolipin-specific deacylase 1, mitochondrial; found in 2 microbes, among them Saccharomyces cerevisiae, Schizosaccharomyces pombe; source RHEA
CL(15:0cyclo/15:0cyclo/17:0cycw7c/17:0cycw7c) => 2-MLCL(15:0cyclo/0:0/17:0cycw7c/17:0cycw7c); enzyme: Cardiolipin-specific deacylase 1, mitochondrial; found in 2 microbes, among them Saccharomyces cerevisiae, Schizosaccharomyces pombe; source RHEA
CL(15:0cyclo/15:0cyclo/17:0cycw7c/18:1(9Z)) => 2-MLCL(15:0cyclo/0:0/17:0cycw7c/18:1(9Z)); enzyme: Cardiolipin-specific deacylase 1, mitochondrial; found in 2 microbes, among them Saccharomyces cerevisiae, Schizosaccharomyces pombe; source RHEA
CL(15:0cyclo/15:0cyclo/17:0cycw7c/19:0cycv8c) => 2-MLCL(15:0cyclo/0:0/17:0cycw7c/19:0cycv8c); enzyme: Cardiolipin-specific deacylase 1, mitochondrial; found in 2 microbes, among them Saccharomyces cerevisiae, Schizosaccharomyces pombe; source RHEA
CL(15:0cyclo/15:0cyclo/18:1(9Z)/14:0) => 2-MLCL(15:0cyclo/0:0/18:1(9Z)/14:0); enzyme: Cardiolipin-specific deacylase 1, mitochondrial; found in 2 microbes, among them Saccharomyces cerevisiae, Schizosaccharomyces pombe; source RHEA
CL(15:0cyclo/15:0cyclo/18:1(9Z)/15:0cyclo) => 2-MLCL(15:0cyclo/0:0/18:1(9Z)/15:0cyclo); enzyme: Cardiolipin-specific deacylase 1, mitochondrial; found in 2 microbes, among them Saccharomyces cerevisiae, Schizosaccharomyces pombe; source RHEA
CL(15:0cyclo/15:0cyclo/18:1(9Z)/16:0) => 2-MLCL(15:0cyclo/0:0/18:1(9Z)/16:0); enzyme: Cardiolipin-specific deacylase 1, mitochondrial; found in 2 microbes, among them Saccharomyces cerevisiae, Schizosaccharomyces pombe; source RHEA
CL(15:0cyclo/15:0cyclo/18:1(9Z)/16:1(9Z)) => 2-MLCL(15:0cyclo/0:0/18:1(9Z)/16:1(9Z)); enzyme: Cardiolipin-specific deacylase 1, mitochondrial; found in 2 microbes, among them Saccharomyces cerevisiae, Schizosaccharomyces pombe; source RHEA
CL(15:0cyclo/15:0cyclo/18:1(9Z)/17:0cycw7c) => 2-MLCL(15:0cyclo/0:0/18:1(9Z)/17:0cycw7c); enzyme: Cardiolipin-specific deacylase 1, mitochondrial; found in 2 microbes, among them Saccharomyces cerevisiae, Schizosaccharomyces pombe; source RHEA
CL(15:0cyclo/15:0cyclo/18:1(9Z)/18:1(9Z)) => 2-MLCL(15:0cyclo/0:0/18:1(9Z)/18:1(9Z)); enzyme: Cardiolipin-specific deacylase 1, mitochondrial; found in 2 microbes, among them Saccharomyces cerevisiae, Schizosaccharomyces pombe; source RHEA
CL(15:0cyclo/15:0cyclo/18:1(9Z)/19:0cycv8c) => 2-MLCL(15:0cyclo/0:0/18:1(9Z)/19:0cycv8c); enzyme: Cardiolipin-specific deacylase 1, mitochondrial; found in 2 microbes, among them Saccharomyces cerevisiae, Schizosaccharomyces pombe; source RHEA
CL(15:0cyclo/15:0cyclo/19:0cycv8c/14:0) => 2-MLCL(15:0cyclo/0:0/19:0cycv8c/14:0); enzyme: Cardiolipin-specific deacylase 1, mitochondrial; found in 2 microbes, among them Saccharomyces cerevisiae, Schizosaccharomyces pombe; source RHEA
CL(15:0cyclo/15:0cyclo/19:0cycv8c/15:0cyclo) => 2-MLCL(15:0cyclo/15:0cyclo/19:0cycv8c/0:0); enzyme: Cardiolipin-specific deacylase 1, mitochondrial; found in 2 microbes, among them Saccharomyces cerevisiae, Schizosaccharomyces pombe; source RHEA
CL(15:0cyclo/15:0cyclo/19:0cycv8c/16:0) => 2-MLCL(15:0cyclo/0:0/19:0cycv8c/16:0); enzyme: Cardiolipin-specific deacylase 1, mitochondrial; found in 2 microbes, among them Saccharomyces cerevisiae, Schizosaccharomyces pombe; source RHEA
CL(15:0cyclo/15:0cyclo/19:0cycv8c/16:1(9Z)) => 2-MLCL(15:0cyclo/0:0/19:0cycv8c/16:1(9Z)); enzyme: Cardiolipin-specific deacylase 1, mitochondrial; found in 2 microbes, among them Saccharomyces cerevisiae, Schizosaccharomyces pombe; source RHEA
CL(15:0cyclo/15:0cyclo/19:0cycv8c/17:0cycw7c) => 2-MLCL(15:0cyclo/0:0/19:0cycv8c/17:0cycw7c); enzyme: Cardiolipin-specific deacylase 1, mitochondrial; found in 2 microbes, among them Saccharomyces cerevisiae, Schizosaccharomyces pombe; source RHEA
CL(15:0cyclo/15:0cyclo/19:0cycv8c/18:1(9Z)) => 2-MLCL(15:0cyclo/0:0/19:0cycv8c/18:1(9Z)); enzyme: Cardiolipin-specific deacylase 1, mitochondrial; found in 2 microbes, among them Saccharomyces cerevisiae, Schizosaccharomyces pombe; source RHEA
CL(15:0cyclo/15:0cyclo/19:0cycv8c/19:0cycv8c) => 2-MLCL(15:0cyclo/0:0/19:0cycv8c/19:0cycv8c); enzyme: Cardiolipin-specific deacylase 1, mitochondrial; found in 2 microbes, among them Saccharomyces cerevisiae, Schizosaccharomyces pombe; source RHEA
CL(15:0cyclo/16:0/14:0/15:0cyclo) => 2-MLCL(15:0cyclo/16:0/14:0/0:0); enzyme: Cardiolipin-specific deacylase 1, mitochondrial; found in 2 microbes, among them Saccharomyces cerevisiae, Schizosaccharomyces pombe; source RHEA
CL(15:0cyclo/16:0/15:0cyclo/14:0) => 2-MLCL(15:0cyclo/16:0/15:0cyclo/0:0); enzyme: Cardiolipin-specific deacylase 1, mitochondrial; found in 2 microbes, among them Saccharomyces cerevisiae, Schizosaccharomyces pombe; source RHEA
CL(15:0cyclo/16:0/15:0cyclo/16:1(9Z)) => 2-MLCL(15:0cyclo/16:0/15:0cyclo/0:0); enzyme: Cardiolipin-specific deacylase 1, mitochondrial; found in 2 microbes, among them Saccharomyces cerevisiae, Schizosaccharomyces pombe; source RHEA
CL(15:0cyclo/16:0/15:0cyclo/17:0cycw7c) => 2-MLCL(15:0cyclo/16:0/15:0cyclo/0:0); enzyme: Cardiolipin-specific deacylase 1, mitochondrial; found in 2 microbes, among them Saccharomyces cerevisiae, Schizosaccharomyces pombe; source RHEA
CL(15:0cyclo/16:0/15:0cyclo/18:1(9Z)) => 2-MLCL(15:0cyclo/0:0/15:0cyclo/18:1(9Z)); enzyme: Cardiolipin-specific deacylase 1, mitochondrial; found in 2 microbes, among them Saccharomyces cerevisiae, Schizosaccharomyces pombe; source RHEA
CL(15:0cyclo/16:0/15:0cyclo/19:0cycv8c) => 2-MLCL(15:0cyclo/16:0/15:0cyclo/0:0); enzyme: Cardiolipin-specific deacylase 1, mitochondrial; found in 2 microbes, among them Saccharomyces cerevisiae, Schizosaccharomyces pombe; source RHEA
CL(15:0cyclo/16:0/16:0/16:0) => 2-MLCL(15:0cyclo/0:0/16:0/16:0); enzyme: Cardiolipin-specific deacylase 1, mitochondrial; found in 2 microbes, among them Saccharomyces cerevisiae, Schizosaccharomyces pombe; source RHEA
CL(15:0cyclo/16:0/16:0/16:1(9Z)) => 2-MLCL(15:0cyclo/0:0/16:0/16:1(9Z)); enzyme: Cardiolipin-specific deacylase 1, mitochondrial; found in 2 microbes, among them Saccharomyces cerevisiae, Schizosaccharomyces pombe; source RHEA
CL(15:0cyclo/16:0/16:0/17:0cycw7c) => 2-MLCL(15:0cyclo/0:0/16:0/17:0cycw7c); enzyme: Cardiolipin-specific deacylase 1, mitochondrial; found in 2 microbes, among them Saccharomyces cerevisiae, Schizosaccharomyces pombe; source RHEA
CL(15:0cyclo/16:0/16:0/18:1(9Z)) => 2-MLCL(15:0cyclo/0:0/16:0/18:1(9Z)); enzyme: Cardiolipin-specific deacylase 1, mitochondrial; found in 2 microbes, among them Saccharomyces cerevisiae, Schizosaccharomyces pombe; source RHEA
CL(15:0cyclo/16:0/16:0/19:0cycv8c) => 2-MLCL(15:0cyclo/0:0/16:0/19:0cycv8c); enzyme: Cardiolipin-specific deacylase 1, mitochondrial; found in 2 microbes, among them Saccharomyces cerevisiae, Schizosaccharomyces pombe; source RHEA
CL(15:0cyclo/16:0/16:1(9Z)/15:0cyclo) => 2-MLCL(15:0cyclo/0:0/16:1(9Z)/15:0cyclo); enzyme: Cardiolipin-specific deacylase 1, mitochondrial; found in 2 microbes, among them Saccharomyces cerevisiae, Schizosaccharomyces pombe; source RHEA
CL(15:0cyclo/16:0/16:1(9Z)/16:0) => 2-MLCL(15:0cyclo/16:0/16:1(9Z)/16:0); enzyme: Cardiolipin-specific deacylase 1, mitochondrial; found in 2 microbes, among them Saccharomyces cerevisiae, Schizosaccharomyces pombe; source RHEA
CL(15:0cyclo/16:0/16:1(9Z)/16:1(9Z)) => 2-MLCL(15:0cyclo/0:0/16:1(9Z)/16:1(9Z)); enzyme: Cardiolipin-specific deacylase 1, mitochondrial; found in 2 microbes, among them Saccharomyces cerevisiae, Schizosaccharomyces pombe; source RHEA
CL(15:0cyclo/16:0/17:0cycw7c/15:0cyclo) => 2-MLCL(15:0cyclo/16:0/17:0cycw7c/0:0); enzyme: Cardiolipin-specific deacylase 1, mitochondrial; found in 2 microbes, among them Saccharomyces cerevisiae, Schizosaccharomyces pombe; source RHEA
CL(15:0cyclo/16:0/17:0cycw7c/16:0) => 2-MLCL(15:0cyclo/16:0/17:0cycw7c/0:0); enzyme: Cardiolipin-specific deacylase 1, mitochondrial; found in 2 microbes, among them Saccharomyces cerevisiae, Schizosaccharomyces pombe; source RHEA
CL(15:0cyclo/16:0/17:0cycw7c/17:0cycw7c) => 2-MLCL(15:0cyclo/16:0/17:0cycw7c/0:0); enzyme: Cardiolipin-specific deacylase 1, mitochondrial; found in 2 microbes, among them Saccharomyces cerevisiae, Schizosaccharomyces pombe; source RHEA
CL(15:0cyclo/16:0/19:0cycv8c/19:0cycv8c) => 2-MLCL(15:0cyclo/16:0/19:0cycv8c/0:0); enzyme: Cardiolipin-specific deacylase 1, mitochondrial; found in 2 microbes, among them Saccharomyces cerevisiae, Schizosaccharomyces pombe; source RHEA
CL(15:0cyclo/16:1(9Z)/14:0/16:1(9Z)) => 2-MLCL(15:0cyclo/0:0/14:0/16:1(9Z)); enzyme: Cardiolipin-specific deacylase 1, mitochondrial; found in 2 microbes, among them Saccharomyces cerevisiae, Schizosaccharomyces pombe; source RHEA
CL(15:0cyclo/16:1(9Z)/15:0cyclo/16:1(9Z)) => 2-MLCL(15:0cyclo/0:0/15:0cyclo/16:1(9Z)); enzyme: Cardiolipin-specific deacylase 1, mitochondrial; found in 2 microbes, among them Saccharomyces cerevisiae, Schizosaccharomyces pombe; source RHEA
CL(15:0cyclo/16:1(9Z)/15:0cyclo/17:0cycw7c) => 2-MLCL(15:0cyclo/16:1(9Z)/15:0cyclo/0:0); enzyme: Cardiolipin-specific deacylase 1, mitochondrial; found in 2 microbes, among them Saccharomyces cerevisiae, Schizosaccharomyces pombe; source RHEA
CL(15:0cyclo/16:1(9Z)/15:0cyclo/18:1(9Z)) => 2-MLCL(15:0cyclo/0:0/15:0cyclo/18:1(9Z)); enzyme: Cardiolipin-specific deacylase 1, mitochondrial; found in 2 microbes, among them Saccharomyces cerevisiae, Schizosaccharomyces pombe; source RHEA
CL(15:0cyclo/16:1(9Z)/15:0cyclo/19:0cycv8c) => 2-MLCL(15:0cyclo/16:1(9Z)/15:0cyclo/0:0); enzyme: Cardiolipin-specific deacylase 1, mitochondrial; found in 2 microbes, among them Saccharomyces cerevisiae, Schizosaccharomyces pombe; source RHEA
CL(15:0cyclo/16:1(9Z)/16:0/16:0) => 2-MLCL(15:0cyclo/0:0/16:0/16:0); enzyme: Cardiolipin-specific deacylase 1, mitochondrial; found in 2 microbes, among them Saccharomyces cerevisiae, Schizosaccharomyces pombe; source RHEA
CL(15:0cyclo/16:1(9Z)/16:0/16:1(9Z)) => 2-MLCL(15:0cyclo/0:0/16:0/16:1(9Z)); enzyme: Cardiolipin-specific deacylase 1, mitochondrial; found in 2 microbes, among them Saccharomyces cerevisiae, Schizosaccharomyces pombe; source RHEA